Molybdopterin biosynthesis in Escherichia coli O6:H1 (strain CFT073 / ATCC 700928 / UPEC)

Class: Cofactor biosynthesis

Member: GTP 3',8-cyclase, gene moaA (c0862), UniProt P65382, EC 4.1.99.22
  GTP + AH2 + S-adenosyl-L-methionine = (8S)-3',8-cyclo-7,8-dihydroguanosine 5'-triphosphate + 5'-deoxyadenosine + L-methionine + A + H(+) [RHEA:49576]
  Cofactors: [4Fe-4S] cluster
  Evidence for the pathway: by sequence model
Member: Cyclic pyranopterin monophosphate synthase, gene moaC (c0865), UniProt P0A739, EC 4.6.1.17
  (8S)-3',8-cyclo-7,8-dihydroguanosine 5'-triphosphate = cyclic pyranopterin phosphate + diphosphate [RHEA:49580]
  Evidence for the pathway: by sequence model
